Organism: Escherichia coli K-12 MG1655
EC: 3.1.3.23, 3.1.3.74
Location: Cytoplasmic
General function: Involved in catalytic activity
Specific function: Specific function unknown

Reactions:
Water + a sugar phosphate => a sugar + Phosphate

Metabolites:
Inorganic phosphate; Phosphate; Pyridoxal; Pyridoxal 5'-phosphate; Sucrose; Water

Gene Ontology:
Function: catalytic activity; hydrolase activity
Process: metabolic process

References:
PMID 9278503, PMID 1379743, PMID 16738553, PMID 3908445, PMID 16397293

Protein: Uncharacterized protein yigL (yigL, b3826, UniProt P27848)